Equation: 2 Fe(III)-[cytochrome c] + NADPH = 2 Fe(II)-[cytochrome c] + NADP(+) + H(+)
Left side:
- 2 x Fe(III)-[cytochrome c]: GENERIC:14399; reactive part Fe(3+) (CHEBI:29034)
- NADPH [NADPH(4−)]: CHEBI:57783; formula C21H26N7O17P3, charge -4; SMILES NC(=O)C1=CN([C@@H]2O[C@H](COP(=O)([O-])OP(=O)([O-])OC[C@H]3O[C@@H](n4cnc5c(N)ncnc54)[C@H](OP(=O)([O-])[O-])[C@@H]3O)[C@@H](O)[C@H]2O)C=CC1
Right side:
- 2 x Fe(II)-[cytochrome c]: GENERIC:10350; reactive part Fe(2+) (CHEBI:29033)
- NADP(+) [NADP(3−)]: CHEBI:58349; formula C21H25N7O17P3, charge -3; SMILES NC(=O)c1ccc[n+]([C@@H]2O[C@H](COP(=O)([O-])OP(=O)([O-])OC[C@H]3O[C@@H](n4cnc5c(N)ncnc54)[C@H](OP(=O)([O-])[O-])[C@@H]3O)[C@@H](O)[C@H]2O)c1
- H(+) [hydron]: CHEBI:15378; formula H, charge 1; SMILES [H+]
Reaction SMILES (left to right): [Fe+3].[Fe+3].NC(=O)C1=CN([C@@H]2O[C@H](COP(=O)([O-])OP(=O)([O-])OC[C@H]3O[C@@H](N4C=NC5=C4N=CN=C5N)[C@H](OP(=O)([O-])[O-])[C@@H]3O)[C@@H](O)[C@H]2O)C=CC1>>[Fe+2].[Fe+2].NC(=O)C1=CC=C[N+]([C@@H]2O[C@H](COP(=O)([O-])OP(=O)([O-])OC[C@H]3O[C@@H](N4C=NC5=C4N=CN=C5N)[C@H](OP(=O)([O-])[O-])[C@@H]3O)[C@@H](O)[C@H]2O)=C1.[H+]
Status: approved, chemically balanced.

Literature: PMID:10625700

Enzyme classification: EC 1.6.2.4, NADPH--hemoprotein reductase
Rhea entry RHEA:67656.
